# KEAP1 mutation
KEGG variant 9817v1, Homo sapiens
Type: 
Gene: KEAP1  kelch-like ECH-associated protein 1

[Variations]
* mutation D236Y; COSM: 6196635
* mutation L342M; COSM: 6196636
* mutation N183S; COSM: 6196637
* mutation R336Q; COSM: 6196638

[Networks]
* KEAP1-NRF2 signaling (cancer) (nt06226)
* Hepatocellular carcinoma (nt06263)

[Diseases]
* Hepatocellular carcinoma (H00048)

[References]
* Yoo NJ et al. Somatic mutations of the KEAP1 gene in common solid cancers. Histopathology 60:943-52 (2012) doi:10.1111/j.1365-2559.2012.04178.x
